L-methionine degradation I (to L-homocysteine) (MetaCyc pathway; reactions matched in BKMS-react)

1. ATP + L-methionine + H2O = phosphate + diphosphate + S-adenosyl-L-methionine
   enzyme: methionine adenosyltransferase (EC 2.5.1.6) [Homo sapiens MAT1A, MAT2A; Mus musculus Mat1a, Mat2a; Saccharomyces cerevisiae S288C SAM1, SAM2; Escherichia coli K-12 metK; Arabidopsis thaliana SAM1, SAM2, METK3, METK4; Bacillus subtilis subsp. subtilis str. 168 metK]
   note: possibly intermediate (triphosphate, see [CPD:C00536]); natural substrates
   ids: KEGG R00177; MetaCyc S-ADENMETSYN-RXN; SABIO-RK 96; BRENDA BR47590
2. S-adenosyl-L-methionine + demethylated methyl donor = S-adenosyl-L-homocysteine + methylated methyl donor + H+
   enzyme:  (EC 2.1.1)
   note: This is a general reaction describing the transfer of a methyl group from |FRAME: S-ADENOSYLMETHIONINE| to any acceptor. There are many special cases of this reaction which detail the nature of the acceptor.; natural substrates, generic
   ids: MetaCyc RXN-7605
3. S-adenosyl-L-homocysteine + H2O = L-homocysteine + adenosine
   enzyme: adenosylhomocysteinase (EC 3.3.1.1); S-adenosylhomocysteine deaminase (EC 3.5.4.28); adenosylhomocysteinase (EC 3.13.2.1) [Homo sapiens AHCY; Mus musculus Ahcy; Saccharomyces cerevisiae S288C SAH1; Arabidopsis thaliana SAHH1, SAHH2]
   note: multi-step reaction; natural substrates, multi-step reaction
   ids: KEGG R00192; MetaCyc ADENOSYLHOMOCYSTEINASE-RXN; SABIO-RK 738,8119; BRENDA BR16046
Gene names in square brackets are Swiss-Prot proteins with that EC number.